Pathway: D-ribose degradation
Organism: Kosmotoga olearia (strain ATCC BAA-1733 / DSM 21960 / TBF 19.5.1)

Class: Carbohydrate metabolism

Sub-pathway: D-ribose 5-phosphate from beta-D-ribopyranose
Step 1 of 2: D-ribose pyranase, gene rbsD (Kole_0600), UniProt C5CEY9, EC 5.4.99.62
  beta-D-ribopyranose = beta-D-ribofuranose [RHEA:25432]
  Location: Cytoplasm
  Function: Catalyzes the interconversion of beta-pyran and beta-furan forms of D-ribose.
  Evidence for the pathway: by sequence model
